Biosynthesis of terpenibactin A, terpenibactin B, terpenibactin C in Nocardia terpenica

Organism: Nocardia terpenica (NCBI taxon 455432)
Biosynthetic class: other
Locus: LWGR01000021.1, positions 1408389-1426575
Annotation: completeness unknown, quality questionable.

Compounds
- terpenibactin A: SMILES CCCCCCCCCCCCCCCC(OC(=O)[C@H](CCCCN(O)C=O)NC(=O)[C@H]1N=C(C2=CC=CC=C2O)O[C@@H]1C)C(C)C(=O)N[C@@H]1CCCCN(O)C1=O; database ids npatlas:NPA031985
- terpenibactin B: SMILES CCCCCCCCCCCCC/C=C\CCC(OC(=O)[C@H](CCCCN(O)C=O)NC(=O)[C@H]1N=C(C2=CC=CC=C2O)O[C@@H]1C)C(C)C(=O)N[C@@H]1CCCCN(O)C1=O; database ids npatlas:NPA031986
- terpenibactin C: SMILES CCCCCCCCCCCCCCCCCC(OC(=O)[C@H](CCCCN(O)C=O)NC(=O)[C@H]1N=C(C2=CC=CC=C2O)O[C@@H]1C)C(C)C(=O)N[C@@H]1CCCCN(O)C1=O; database ids npatlas:NPA031987

Genes, in cluster order
- AWN90_15480 (KZM69119.1): lysine 6-monooxygenase. predicted role: biosynthetic; domains Lys_monoox
- AWN90_15485 (KZM69120.1): methionyl-tRNA formyltransferase. predicted role: biosynthetic, additional
- AWN90_15490 (KZM69121.1): thioesterase. predicted role: biosynthetic, additional; domain order Thioesterase
- AWN90_15495 (KZM69122.1): beta-ketoacyl synthase. predicted role: biosynthetic, additional; domain order PKS_KS(Modular-KS)
- AWN90_15500 (KZM69123.1): polyketide synthase. predicted role: biosynthetic, additional; domain order PKS_AT - PKS_KR - PKS_PP
- AWN90_15505: non-ribosomal peptide synthetase. predicted role: biosynthetic; domain order Condensation_LCL - AMP-binding - PCP - Condensation_LCL
- AWN90_15510 (KZM69124.1): non-ribosomal peptide synthetase. predicted role: biosynthetic; domain order Condensation_DCL - AMP-binding - PCP - Epimerization

References: PMID 32196864, doi:10.1002/cbic.202000062